Tex24 (MGI:MGI:1921539)
Organism: Mus musculus
Type: Gene Ontology causal activity model

Other statements:
- Tex24 (located in nucleus) [direct assay: PMID 16343427]